# Crp regulon

Organism: Shewanella putrefaciens CN-32
Source: RegPrecise 3
Regulator type: Transcription factor
Regulation mode: repressor (activator)
Size: 317 genes in 165 operons
Method: comparative genomics reconstruction; positions are relative to the first gene's start codon

Regulated operons:
- cydD-cydC-cyaB. Site: TTTTGTGAATCGGTTAACAAAA at -169 (score 4.7). Genes: cydD (Sputcn32_3106): Transport ATP-binding protein CydD; cydC (Sputcn32_3105): Transport ATP-binding protein CydC; cyaB (Sputcn32_3104): adenylate cyclase CyaB, putative.
- sel1. Site: TTTAGTGATATTAGTCAACTAA at -270 (score 4.2). Genes: sel1 (Sputcn32_0653): Sel1 domain protein repeat-containing protein precursor.
- fadI-fadJ. Site: AAGTTAGAATCAGATCACACTT at -136 (score 3.9). Genes: fadI (Sputcn32_2460): 3-ketoacyl-CoA thiolase (EC 2.3.1.16); fadJ (Sputcn32_2459): Enoyl-CoA hydratase (EC 4.2.1.17) / Delta(3)-cis-delta(2)-trans-enoyl-CoA isomerase (EC 5.3.3.8) / 3-hydroxyacyl-CoA dehydrogenase (EC 1.1.1.35) / 3-hydroxybutyryl-CoA epimerase (EC 5.1.2.3).
- prlC. Site: AATTGAGAACTAGTTCACTTTT at -178 (score 4.3). Genes: prlC (Sputcn32_0087): Oligopeptidase A (EC 3.4.24.70).
- icd. Site: AATCGTGATATCGCTCACTATT at -148 (score 4.7). Genes: icd (Sputcn32_1286): Isocitrate dehydrogenase [NAD] (EC 1.1.1.41).
- Swoo_2741. Site: AAATGTGATATTGGTCTTAAAT at -183 (score 4.6). Genes: Swoo_2741 (Sputcn32_1599): Alkyl hydroperoxide reductase subunit C-like protein.
- SO2586-SO2585-SO2584. Site: TTAAGTGACTTATATCACATTG at -269 (score 4.7). Genes: SO2586 (Sputcn32_1756): inactive homolog of metal-dependent proteases, putative molecular chaperone; SO2585 (Sputcn32_1757): hypothetical protein; SO2584 (Sputcn32_1758): Tlr1621 protein.
- nqrA-2-nqrB-2-nqrC-2-nqrD-1-nqrE-2-nqrF-2. Site: CAGCGTGATTGCGATCGCATTT at -129 (score 4.3). Genes: nqrA-2 (Sputcn32_0940): Na(+)-translocating NADH-quinone reductase subunit A (EC 1.6.5.-); nqrB-2 (Sputcn32_0941): Na(+)-translocating NADH-quinone reductase subunit B (EC 1.6.5.-); nqrC-2 (Sputcn32_0942): Na(+)-translocating NADH-quinone reductase subunit C (EC 1.6.5.-); nqrD-1 (Sputcn32_0943): Na(+)-translocating NADH-quinone reductase subunit D (EC 1.6.5.-); nqrE-2 (Sputcn32_0944): Na(+)-translocating NADH-quinone reductase subunit E (EC 1.6.5.-); nqrF-2 (Sputcn32_0945): Na(+)-translocating NADH-quinone reductase subunit F (EC 1.6.5.-).
- yniC. Site: AAGTATGAATCAGGTCACACTC at -316 (score 3.9). Genes: yniC (Sputcn32_3410): 2-deoxyglucose-6-phosphate hydrolase YniC.
- SO4118-mshH-mshI. Sites: TATTGTAATTTAGCCAAAATTT at -313 (score 4); GAATATGACAGGTTTCACGTTT at -114 (score 3.8). Genes: SO4118 (Sputcn32_0554): NADP-dependent malic enzyme (EC 1.1.1.40); mshH (Sputcn32_0555): MSHA biogenesis protein MshH, GGDEF:EAL domain protein; mshI (Sputcn32_0556): MSHA biogenesis protein MshI.
- SO0439. Site: AAATGTGAACCAGAGCACACTC at -90 (score 4.5). Genes: SO0439 (Sputcn32_3403): hypothetical protein.
- SO1328. Site: AATGGCGATTCTGCTCACACTC at -109 (score 3.8). Genes: SO1328 (Sputcn32_1139): transcriptional regulator, LysR family.
- SO3588. Sites: AATTTTGAACCAATGCAAATAT at -312 (score 4.1); TATTTTGATTTTAATCAATTTA at -44 (score 4.3). Genes: SO3588 (Sputcn32_1014): gpr1/fun34/yaaH family protein.
- bfd. Site: AAATGTGCGCAGAGTAACAAAT at -125 (score 4). Genes: bfd (Sputcn32_3295): bacterioferritin-associated ferredoxin.
- SO3395. Site: AAACGTGATCAGTTACCCGTAA at -259 (score 3.7). Genes: SO3395 (Sputcn32_2722): hypothetical protein.
- deoA-deoB-deoD-2. Site: AAGTGTGACCTAAATCTATTTG at -136 (score 3.7). Genes: deoA (Sputcn32_2821): thymidine phosphorylase (EC 2.4.2.4); deoB (Sputcn32_2820): phosphopentomutase (EC 5.4.2.7); deoD-2 (Sputcn32_2819): purine nucleoside phosphorylase (EC 2.4.2.1).
- napD-napA-napG-napH-napB. Site: AACTTTGATCCCGATCGACTAT at -147 (score 3.9). Genes: napD (Sputcn32_3147): periplasmic nitrate reductase component NapD; napA (Sputcn32_3148): periplasmic nitrate reductase precursor (EC 1.7.99.4); napG (Sputcn32_3149): ferredoxin-type protein NapG (periplasmic nitrate reductase); napH (Sputcn32_3150): polyferredoxin NapH (periplasmic nitrate reductase); napB (Sputcn32_3151): nitrate reductase cytochrome c550-type subunit.
- Sputcn32_0777. Site: AAACTTGATTCGTGTCACACAA at -140 (score 4.5). Genes: Sputcn32_0777: hypothetical protein.
- SO4019. Site: AATAGTGATACAAACCACACTT at -235 (score 4.5). Genes: SO4019 (Sputcn32_3259): DNA helicase.
- yceI-SO2891. Site: TAAATGGATGTAAATCACGATT at -70 (score 3.8). Genes: yceI (Sputcn32_1651): hypothetical protein; SO2891 (Sputcn32_1652): type IIA topoisomerase, B subunit.
- petA-petB-petC-sspA-sspB. Sites: CACTATGATCTGCTTCTAATTT at -130 (score 3.7); TAATGAGCCCCGCTTCAAACTT at -101 (score 3.7). Genes: petA (Sputcn32_3276): ubiquinol-cytochrome C reductase iron-sulfur subunit (EC 1.10.2.2); petB (Sputcn32_3275): ubiquinol--cytochrome c reductase, cytochrome B subunit (EC 1.10.2.2); petC (Sputcn32_3274): ubiquinol cytochrome C oxidoreductase, cytochrome C1 subunit; sspA (Sputcn32_3273): stringent starvation protein A; sspB (Sputcn32_3272): stringent starvation protein B.
- Sputcn32_1334. Site: TTCCTTGATTTAGATCACACTC at -142 (score 4.1). Genes: Sputcn32_1334: hypothetical protein.
- icd. Site: AAATGTGATCTGTGCCTAAATG at -212 (score 3.9). Genes: icd (Sputcn32_2230): isocitrate dehydrogenase [NADP] (EC 1.1.1.42); monomeric isocitrate dehydrogenase [NADP] (EC 1.1.1.42).
- SO0141. Site: TTTCGTGACCTAGATTAGATAT at -174 (score 4.2). Genes: SO0141 (Sputcn32_0133): sensory box/GGDEF family protein.
- ycbW. Sites: TATTTTGATATTGAATAAAATA at -63 (score 3.8); TTATGTGCGAGTGTTCAAATAG at -34 (score 4); TTATGTTATTAATGCCGCAAAA at -2 (score 3.8). Genes: ycbW (Sputcn32_2193): probable membrane protein YcbW.
- tsx. Site: AATAGTGATTTCTGTCGTGAAT at -268 (score 3.8). Genes: tsx (Sputcn32_2823): nucleoside-specific channel-forming protein, Tsx.
- resA-SO2101-Sputcn32_2085-apbE-SO2104-SO2105. Sites: ATTATTGATGTATATCAAGAAT at -279 (score 4.2); TAACATGACGCAGATCTAATTT at -219 (score 3.9). Genes: resA (Sputcn32_2087): C-type cytochrome biogenesis protein ResA (thioredoxin); SO2101 (Sputcn32_2086): lipoprotein, putative; Sputcn32_2085: hypothetical protein; apbE (Sputcn32_2084): thiamin biosynthesis lipoprotein ApbE; SO2104 (Sputcn32_2083): DNA-binding response regulator for Quinone-reactive Ni/Fe-hydrogenase; SO2105 (Sputcn32_2082): Signal transduction histidine kinase for Quinone-reactive Ni/Fe-hydrogenase ## FIG-predicted.
- Sputcn32_0342-SO4505-SO4506-SO4507-SO4508-SO4509-fdhB-1-SO4511. Site: TTTGATGATCTACTTCAAACTT at -140 (score 4.1). Genes: Sputcn32_0342: hypothetical protein; SO4505 (Sputcn32_0341): hypothetical protein probably related to Formate dehydrogenase function; SO4506 (Sputcn32_0340): iron-sulfur cluster-binding protein; SO4507 (Sputcn32_0339): putative formate dehydrogenase-specific chaperone; SO4508 (Sputcn32_0338): formate dehydrogenase subunit or accessory protein; SO4509 (Sputcn32_0337): formate dehydrogenase-O, major subunit (EC 1.2.1.2); fdhB-1 (Sputcn32_0336): formate dehydrogenase-O, iron-sulfur subunit (EC 1.2.1.2); putative formate dehydrogenase iron-sulfur subunit (EC 1.2.1.2); SO4511 (Sputcn32_0335): formate dehydrogenase -O, gamma subunit (EC 1.2.1.2).
- pckA. Site: CACCATGATCCAGTTCACACTT at -151 (score 4). Genes: pckA (Sputcn32_3571): phosphoenolpyruvate carboxykinase [ATP] (EC 4.1.1.49).
- sfcA. Site: TTACGTGACTTAAAGCACGTAT at -54 (score 4.4). Genes: sfcA (Sputcn32_0784): NAD-dependent malic enzyme (EC 1.1.1.38).
- SO3987. Site: TCTTGTGAGCCAGTTCACGCCT at -83 (score 4). Genes: SO3987 (Sputcn32_0679): hypothetical protein.
- fadD-2. Site: CGTTGTGATGTTTTTCACGATA at -118 (score 4.6). Genes: fadD-2 (Sputcn32_0970): long-chain-fatty-acid--CoA ligase (EC 6.2.1.3).
- yhgI. Site: AATCGTGATCACTTTTGCAAAA at -129 (score 4.2). Genes: yhgI (Sputcn32_3794): NfuA Fe-S protein maturation.
- SO3776. Site: CAATGTGAGCGGCTTCAAATTG at -147 (score 4.2). Genes: SO3776 (Sputcn32_3102): hypothetical protein.
- rplY. Site: AAATGTGATCTAGATCTCGTGT at -245 (score 4.4). Genes: rplY (Sputcn32_1895): LSU ribosomal protein L25p.
- SO3774. Site: GATAGTGTTGTCCGTCACATTT at -128 (score 3.8). Genes: SO3774 (Sputcn32_3099): proline dehydrogenase (EC 1.5.99.8) (Proline oxidase) / delta-1-pyrroline-5-carboxylate dehydrogenase (EC 1.5.1.12).
- serA-SO0861. Site: TTATGCGATATTGTTCTAAATT at -142 (score 4.2). Genes: serA (Sputcn32_3139): D-3-phosphoglycerate dehydrogenase (EC 1.1.1.95); SO0861 (Sputcn32_3140): folate-dependent protein for Fe/S cluster synthesis/repair in oxidative stress.
- SO3553. Site: ATTTGCAATCATGATCACACAG at -81 (score 4). Genes: SO3553 (Sputcn32_1042): putative sulfate permease.
- miaE. Site: TCATGTGATCCCGATCTCAGTT at -105 (score 4.5). Genes: miaE (Sputcn32_1484): tRNA-(ms[2]io[6]A)-hydroxylase (EC 1.-.-.-).
- Sputcn32_1245. Sites: ATTTGTGACACAGATCGAATTG at -263 (score 4.5); ATTTGTAAGTGATTTCCCACTA at -234 (score 3.8). Genes: Sputcn32_1245: transcriptional regulator, MarR family.
- nrfA. Sites: AAGTGTGAACAACAACACTATT at -149 (score 3.9); CATTTTGATCTGGCGCAAACTT at -126 (score 4.1). Genes: nrfA (Sputcn32_0685): cytochrome c552 precursor (EC 1.7.2.2).
- SO0318-SO0319-SO0320-SO0321. Sites: AAAAGTGATAATGTTCTTAGAT at -246 (score 3.8); TATCGTGATTAGCTTGACGTAA at -173 (score 3.9); AAATATGATTTTATTAGCAGTT at -130 (score 4). Genes: SO0318 (Sputcn32_3677): hypothetical protein; SO0319 (Sputcn32_3676): conserved domain protein; SO0320 (Sputcn32_3675): conserved domain protein; SO0321 (Sputcn32_3674): hypothetical protein.
- Sputcn32_2981-SO3681. Site: ATTTTTGAGCAAGATCACGGCT at -76 (score 3.8). Genes: Sputcn32_2981: hypothetical protein; SO3681 (Sputcn32_2980): universal stress protein family.
- SO2111. Site: ACACGAGATCTAGATCACATTT at -66 (score 4.5). Genes: SO2111 (Sputcn32_1894): hypothetical protein.
- nadC. Sites: AAGCGTGATTAGTGTCACAGTT at -262 (score 4.5); TTTGGTGATTTTTGTCGCGTAA at -154 (score 4.1); TTTTGCGATTTTTATCGACAAA at -125 (score 3.9); TGATGTGATAAAGCTACAAAAT at -92 (score 3.8); ATGTGTGATCTATGCCATAAAT at -57 (score 4.4). Genes: nadC (Sputcn32_3393): di-and tricarboxylate transporter.
- gloA. Sites: TTTTGTGAGCAACAACCAATTT at -120 (score 3.8); ATTAATGATCTCGTTAACGCAA at -4 (score 3.8). Genes: gloA (Sputcn32_2101): lactoylglutathione lyase (EC 4.4.1.5).
- Sputcn32_1245. Sites: ATTTGTGACACAGATCGAATTG at -263 (score 4.5); ATTTGTAAGTGATTTCCCACTA at -234 (score 3.8). Genes: Sputcn32_1245: transcriptional regulator, MarR family.
- moaA-moaC-moaD-moaE-modA-modB-modC. Site: TTGGGTGAGGACTGTCACAGAT at -187 (score 3.8). Genes: moaA (Sputcn32_0389): molybdenum cofactor biosynthesis protein MoaA; moaC (Sputcn32_0390): molybdenum cofactor biosynthesis protein MoaC; moaD (Sputcn32_0391): molybdenum cofactor biosynthesis protein MoaD; moaE (Sputcn32_0392): molybdenum cofactor biosynthesis protein MoaE; modA (Sputcn32_0393): molybdenum ABC transporter, substrate-binding protein (TC 3.A.1.8.1); modB (Sputcn32_0394): molybdenum transport system permease protein ModB (TC 3.A.1.8.1); modC (Sputcn32_0395): molybdenum transport ATP-binding protein ModC (TC 3.A.1.8.1).
- ccmA-ccmB-ccmC-ccmD-ccmE. Site: TTTTGTGATTAGAATCTCAGCG at -213 (score 3.9). Genes: ccmA (Sputcn32_3727): ABC transporter involved in cytochrome c biogenesis, ATPase component CcmA; ccmB (Sputcn32_3728): ABC transporter involved in cytochrome c biogenesis, CcmB subunit; ccmC (Sputcn32_3729): cytochrome c-type biogenesis protein CcmC, putative heme lyase for CcmE; ccmD (Sputcn32_3730): cytochrome c-type biogenesis protein CcmD, interacts with CcmCE; ccmE (Sputcn32_3731): cytochrome c-type biogenesis protein CcmE, heme chaperone.
- SO1821. Site: TTTTGTGATGTTAATCTACATA at -140 (score 4.4). Genes: SO1821 (Sputcn32_1515): outer membrane porin, putative.
- ygbA. Site: TTTTGTGCGCACCTTCATAAAT at -96 (score 4.1). Genes: ygbA (Sputcn32_3663): nitrosative stress induced protein.
- SO3120. Site: AAACGCGATCTTTATCACTATT at -173 (score 4.3). Genes: SO3120 (Sputcn32_2490): oxidoreductase, Gfo/Idh/MocA family.
- SO0355-SO0354. Sites: CTATTTGCGCAGCATCACAAAA at -84 (score 3.8); TAAAGTGATGGGGTAAAAATAA at -45 (score 3.9). Genes: SO0355 (Sputcn32_3634): long-chain-fatty-acid--CoA ligase (EC 6.2.1.3); SO0354 (Sputcn32_3635): inner membrane protein YrbG, predicted calcium/sodium:proton antiporter.
- cctA. Site: TTACATGATGCAGCGCACATTT at -183 (score 4.4). Genes: cctA (Sputcn32_2333): cytochrome c3.
- phk. Sites: TCATGTGATCAAGCCTACATTT at -234 (score 4); AATTTGGATGTAGGGCACATTT at -95 (score 4.1). Genes: phk (Sputcn32_1051): Xylulose-5-phosphate phosphoketolase (EC 4.1.2.9).
- scyA. Sites: CAATTTGATGTGGTTCCAATAA at -229 (score 4); CGCTGAGATTCTAATCACAAAA at -129 (score 3.7). Genes: scyA (Sputcn32_3726): cytochrome c-type protein.
- argR. Site: ATGTGTGACATGGATCTAGTTT at -259 (score 4.2). Genes: argR (Sputcn32_3220): arginine pathway regulatory protein ArgR, repressor of arg regulon.
- SO2858-SO2857-SO2856-SO2855. Site: AGTCGTGATTGTGCTCACACCA at -75 (score 4.2). Genes: SO2858 (Sputcn32_2359): hypothetical protein; SO2857 (Sputcn32_2358): sodium solute symporter family protein; SO2856 (Sputcn32_2357): predicted signal-transduction protein containing cAMP-binding and CBS domains; SO2855 (Sputcn32_2356): DNA polymerase III epsilon subunit (EC 2.7.7.7).
- acnB. Site: GAGTGTGACCTGATTCATACTT at -141 (score 4.1). Genes: acnB (Sputcn32_3409): aconitate hydratase 2 (EC 4.2.1.3) @ 2-methylisocitrate dehydratase (EC 4.2.1.99).
- Sputcn32_0539-SO4139. Site: TTACATGATACGCTTCACAATG at -94 (score 4.3). Genes: Sputcn32_0539: mechanosensitive ion channel; SO4139 (Sputcn32_0538): tetratricopeptide repeat family protein.
- hemG-SO3719. Sites: TTTTGTGAGCAAGCTAAAATTA at -207 (score 4.5); AATTGATATTTAAATCACCTAG at -135 (score 3.9). Genes: hemG (Sputcn32_3038): protoporphyrinogen IX oxidase, oxygen-independent, HemG (EC 1.3.-.-); SO3719 (Sputcn32_3037): hypothetical protein.
- cydA-cydB. Site: TAGTGTGACGCTTGTCCCAATA at -204 (score 4.3). Genes: cydA (Sputcn32_2641): cytochrome d ubiquinol oxidase, subunit I, CydA; cydB (Sputcn32_2640): cytochrome d ubiquinol oxidase, subunit II, CydB.
- udp. Sites: AAGTTAGATCTGGTTCACACTT at -230 (score 4.4); TTCTGTGATCAAGTTAACCTTC at -92 (score 4.1). Genes: udp (Sputcn32_0543): Uridine phosphorylase (EC 2.4.2.3).
- narQ-narP. Site: AATAGTGTTGTTGTTCACACTT at -114 (score 4.5). Genes: narQ (Sputcn32_0684): Nitrate/nitrite sensor protein (EC 2.7.3.-); narP (Sputcn32_0683): Nitrate/nitrite response regulator protein.
- ilvC. Site: TATAGTGATTTCAATCACAACC at -86 (score 4.3). Genes: ilvC (Sputcn32_3615): Ketol-acid reductoisomerase (EC 1.1.1.86).
- SO0544-SO0544.1. Site: TTTTGTGAATTAGAGTAAAAAT at -242 (score 4). Genes: SO0544 (Sputcn32_3330): sensory box histidine kinase; SO0544.1 (Sputcn32_3329): response regulator receiver protein.
- Sputcn32_2305. Site: TTTTGTGATCTCCATCACCGTT at -65 (score 5.1). Genes: Sputcn32_2305: hypothetical protein.
- SO2806. Site: TCTTGTGAATTGAGTCACAGAG at -95 (score 4). Genes: SO2806 (Sputcn32_1554): hypothetical protein.
- SO4138. Site: CATTGTGAAGCGTATCATGTAA at -97 (score 4.2). Genes: SO4138 (Sputcn32_0540): hypothetical protein.
- SO0543. Site: ATTTTTACTCTAATTCACAAAA at -88 (score 4.2). Genes: SO0543 (Sputcn32_3331): hypothetical protein.
- feoA-feoB. Site: CATTGGGATTTTTATCACATAA at -155 (score 4.6). Genes: feoA (Sputcn32_1480): Ferrous iron transport protein A; feoB (Sputcn32_1481): Ferrous iron transport protein B.
- SO1539. Site: AATAGTGAGCGATATCACGATT at -127 (score 4.5). Genes: SO1539 (Sputcn32_1287): Probable acylaminoacyl-peptidase (EC 3.4.19.1).
- cytcB. Site: AAATATTACTCCGATCACATTA at -95 (score 4.3). Genes: cytcB (Sputcn32_3908): diheme cytochrome c4.
- cyaA. Sites: AAATGTGATGCAGATCTCATTT at -91 (score 5.4); AAGTGTTAACATAAGCACACTT at -51 (score 3.8). Genes: cyaA (Sputcn32_3586): Adenylate cyclase (EC 4.6.1.1).
- Sbal_0179-menD-SO4574-menC-SO4576. Site: ACTTGGGATTAGTTTCACATTA at -90 (score 4.2). Genes: Sbal_0179 (Sputcn32_0311): transcriptional regulator, LysR family; menD (Sputcn32_0310): 2-succinyl-5-enolpyruvyl-6-hydroxy-3-cyclohexene-1-carboxylic-acid synthase (EC 2.2.1.9); SO4574 (Sputcn32_0309): 2-succinyl-6-hydroxy-2,4-cyclohexadiene-1-carboxylate synthase (EC 4.2.99.20); menC (Sputcn32_0308): O-succinylbenzoate-CoA synthase (EC 4.2.1.-); SO4576 (Sputcn32_0307): O-succinylbenzoic acid--CoA ligase (EC 6.2.1.26).
- SO2535. Site: TTTATTGATGGCGATCACAATT at -193 (score 4.7). Genes: SO2535 (Sputcn32_1792): Predicted glutamine amidotransferase.
- SO3890. Site: TTGTGTGACACGAATCAAGTTT at -185 (score 4.4). Genes: SO3890 (Sputcn32_0776): methyl-accepting chemotaxis protein.
- cytcB. Site: AAATATTACTCCGATCACATTA at -95 (score 4.3). Genes: cytcB (Sputcn32_3908): Cytochrome c4.
- astC-astA-astD-SO0620. Site: AACTGGTATTTTGATCACATTT at -142 (score 4.1). Genes: astC (Sputcn32_0645): Acetylornithine aminotransferase (EC 2.6.1.11) / N-succinyl-L,L-diaminopimelate aminotransferase (EC 2.6.1.17) / Succinylornithine transaminase (EC 2.6.1.81); astA (Sputcn32_0646): Arginine N-succinyltransferase (EC 2.3.1.109); astD (Sputcn32_0647): Succinylglutamic semialdehyde dehydrogenase (EC 1.2.1.71); SO0620 (Sputcn32_0648): FIG008480: hypothetical protein.
- engB. Site: TAATGTGATCGGAGTAATATTT at -96 (score 4.6). Genes: engB (Sputcn32_3907): GTP-binding protein EngB.
- Sputcn32_0086. Site: AAAAGTGAACTAGTTCTCAATT at -153 (score 4.5). Genes: Sputcn32_0086: hypothetical protein.
- hmgA. Site: AATTGATAACAAGATCACATAA at -66 (score 4.1). Genes: hmgA (Sputcn32_1671): Homogentisate 1,2-dioxygenase (EC 1.13.11.5).
- cyaC. Site: TGTATTGATCCAGATCACAAAT at -101 (score 4.7). Genes: cyaC (Sputcn32_1140): Adenylate cyclase (EC 4.6.1.1).
- SO3553-purE-purK-SO3556. Site: ATTTGCAATCATGATCACACAG at -81 (score 4). Genes: SO3553 (Sputcn32_1042): putative sulfate permease; purE (Sputcn32_1041): phosphoribosylaminoimidazole carboxylase catalytic subunit (EC 4.1.1.21); purK (Sputcn32_1040): phosphoribosylaminoimidazole carboxylase ATPase subunit (EC 4.1.1.21); SO3556 (Sputcn32_1039): cyclic nucleotide phosphodiesterase, putative.
- hcp-hcr. Site: TAAGGTGATAACCCTCGCAAAT at -124 (score 4.3). Genes: hcp (Sputcn32_1174): Hydroxylamine reductase (EC 1.7.-.-); hcr (Sputcn32_1175): Flavodoxin reductases (ferredoxin-NADPH reductases) family 1.
- SO2753. Site: TTAAGTGATCTAGCTCACTTAA at -234 (score 4.8). Genes: SO2753 (Sputcn32_1602): prolyl endopeptidase (EC 3.4.21.26).
- SO3683-SO3684. Site: AGCCGTGATCTTGCTCAAAAAT at -168 (score 4.3). Genes: SO3683 (Sputcn32_2982): aldehyde dehydrogenase (EC 1.2.1.3); probable coniferyl aldehyde dehydrogenase (EC 1.2.1.68); SO3684 (Sputcn32_2983): transcriptional regulator, TetR family.
- Sbal_4271. Site: AACCGTGATGCAGATCACTTAT at -57 (score 4.6). Genes: Sbal_4271 (Sputcn32_0064): membrane protein, HPP family.
- SO0584. Site: ATTTGTTACTCTGCGCACATTT at -147 (score 4.3). Genes: SO0584 (Sputcn32_3294): methyl-accepting chemotaxis protein.
- Sputcn32_2347. Site: AATTGCAACCTTGCTCACAATT at -191 (score 4.3). Genes: Sputcn32_2347: methyl-accepting chemotaxis sensory transducer.
- hemC-hemD-hemX-hemY. Sites: AAGTGTGCTTATGTTAACACTT at -173 (score 4.1); AAATGAGATCTGCATCACATTT at -133 (score 5.2). Genes: hemC (Sputcn32_3587): Porphobilinogen deaminase (EC 2.5.1.61); hemD (Sputcn32_3588): Uroporphyrinogen-III synthase (EC 4.2.1.75); hemX (Sputcn32_3589): Homolog of E. coli HemX protein; hemY (Sputcn32_3590): HemY domain-containing protein.
- SO4240. Site: ATTAGTGATCGTTCCCACAGAA at -176 (score 4.2). Genes: SO4240 (Sputcn32_0470): tetratricopeptide domain protein precursor.
- SO0572. Site: TATTTTGACTAAGGTCAAAATT at -102 (score 4.3). Genes: SO0572 (Sputcn32_3304): enoyl-CoA hydratase (EC 4.2.1.17).
- rpsT. Site: TTAGGTGATTCATCTCAAAAAA at -225 (score 4.5). Genes: rpsT (Sputcn32_1056): SSU ribosomal protein S20p.
- SO3895. Site: AAATGCGATATAGATCACAAAC at -317 (score 4.9). Genes: SO3895 (Sputcn32_0780): HesA/MoeB/ThiF family protein related to EC-YgdL.
- mviN-ribF-ileS-lspA-fkbP-2-lytB-pilV-pilW-pilX-pilY1-pilE. Site: TTTTTTGAGATGAATCACCTAA at -49 (score 4.5). Genes: mviN (Sputcn32_1057): proposed peptidoglycan lipid II flippase MurJ; ribF (Sputcn32_1058): riboflavin kinase (EC 2.7.1.26) / FMN adenylyltransferase (EC 2.7.7.2); ileS (Sputcn32_1059): isoleucyl-tRNA synthetase (EC 6.1.1.5); lspA (Sputcn32_1060): lipoprotein signal peptidase (EC 3.4.23.36); fkbP-2 (Sputcn32_1061): FKBP-type peptidyl-prolyl cis-trans isomerase slpA (EC 5.2.1.8); lytB (Sputcn32_1062): 4-hydroxy-3-methylbut-2-enyl diphosphate reductase (EC 1.17.1.2); pilV (Sputcn32_1063): type IV fimbrial biogenesis protein PilV; pilW (Sputcn32_1064): type IV fimbrial biogenesis protein PilW; pilX (Sputcn32_1065): type IV fimbrial biogenesis protein PilX; pilY1 (Sputcn32_1066): type IV fimbrial biogenesis protein PilY1; pilE (Sputcn32_1067): type IV pilus biogenesis protein PilE.
- SO4232-glpK. Site: AAAAGTGATTTTTATCACTAAA at -195 (score 4.6). Genes: SO4232 (Sputcn32_0475): long-chain fatty acid transport protein; glpK (Sputcn32_0476): glycerol kinase (EC 2.7.1.30).
- Sputcn32_1940. Sites: TAGTGTGATCTACATCACATAA at -318 (score 5.7); AAATGTTATTTTATTAACAGAG at -274 (score 4). Genes: Sputcn32_1940: TonB-dependent receptor.
- Sbal_2136. Site: GTTTGTTATCTATATCACATAA at -48 (score 4.7). Genes: Sbal_2136 (Sputcn32_3863): putative OMR family iron-siderophore receptor precursor.
- SO4519. Site: TTTTGTTAAGCAGATCATGTTT at -224 (score 4.1). Genes: SO4519 (Sputcn32_3507): sodium-dependent transporter.
- fadD1. Site: TTATGTGATGATGATCAAAATT at -154 (score 5.1). Genes: fadD1 (Sputcn32_1761): Long-chain-fatty-acid--CoA ligase (EC 6.2.1.3).
- Sbal_3098. Site: ATTTTTAACCTGCGTCACATTT at -260 (score 4.4). Genes: Sbal_3098 (Sputcn32_1187): 83 kDa decaheme outer membrane cytochrome c.
- mccA. Sites: TAATGTGATCTTATTCGTTATT at -328 (score 4.3); TAATGTGCTCTAGCTCTGATTT at -132 (score 4.3). Genes: mccA (Sputcn32_3364): cytochrome c, putative.
- SO3421. Site: AAACGAGATCTAAATCACAAAA at -242 (score 4.8). Genes: SO3421 (Sputcn32_2739): b-type cytochrome, putative.
- frdA-frdB. Sites: TTTTGTTTTTGTGATAACAATT at -261 (score 3.9); TTTTGTGATAACAATTTAAGTT at -255 (score 3.7). Genes: frdA (Sputcn32_0354): succinate dehydrogenase flavoprotein subunit (EC 1.3.99.1); frdB (Sputcn32_0353): succinate dehydrogenase iron-sulfur protein (EC 1.3.99.1).
- SO1326. Sites: AATAGTGATTTTTATTGCAAAT at -293 (score 4.3); ATTTGTGAGGTAGATCGCTAAA at -224 (score 4.6). Genes: SO1326 (Sputcn32_1137): COG1242: Predicted Fe-S oxidoreductase.
- fdrC-frdA-frdB. Site: ATTTGTGAGCGATATTAACTTT at -67 (score 4.1). Genes: fdrC (Sputcn32_3440): fumarate reductase cytochrome b subunit; frdA (Sputcn32_3439): succinate dehydrogenase flavoprotein subunit (EC 1.3.99.1); frdB (Sputcn32_3438): succinate dehydrogenase iron-sulfur protein (EC 1.3.99.1).
- SO1064-slyX-def-2-SO1061-spaP-SO1059. Site: AATAGTGATTAATCTCACTTTC at -57 (score 4.1). Genes: SO1064 (Sputcn32_3011): FOG: WD40 repeat; slyX (Sputcn32_3012): protein SlyX; def-2 (Sputcn32_3013): peptide deformylase (EC 3.5.1.88); SO1061 (Sputcn32_3014): TPR domain protein; spaP (Sputcn32_3015): Putative lipoprotein; SO1059 (Sputcn32_3016): membrane alanine aminopeptidase N (EC 3.4.11.2).
- SO4606-SO4607-coxG-SO4609. Site: ATAAGTGATCTTGATCAATATT at -309 (score 4.4). Genes: SO4606 (Sputcn32_3782): cytochrome c oxidase polypeptide II (EC 1.9.3.1); SO4607 (Sputcn32_3783): cytochrome c oxidase polypeptide I (EC 1.9.3.1); coxG (Sputcn32_3784): cytochrome oxidase biogenesis protein Cox11-CtaG, copper delivery to Cox1; SO4609 (Sputcn32_3785): cytochrome c oxidase polypeptide III (EC 1.9.3.1).
- SO3699.1. Site: AAGTGTTACGCCTATCCCAAAT at -183 (score 4). Genes: SO3699.1 (Sputcn32_2996): hypothetical protein.
- SO4131. Sites: TTATGTGATTTTGACAACAACA at -198 (score 4.2); AAATGTGAATTTTTGCATATAT at -157 (score 4.4). Genes: SO4131 (Sputcn32_0544): nucleoside-binding outer membrane protein.
- hutC-hutU-hutH. Site: TTATGTGAGCTGGCTTGTATTT at -178 (score 4.1). Genes: hutC (Sputcn32_0078): histidine utilization repressor; hutU (Sputcn32_0079): urocanate hydratase (EC 4.2.1.49); hutH (Sputcn32_0080): histidine ammonia-lyase (EC 4.3.1.3).
- hyaA-hyaB-hydC-hyaD-hyaE-hyaF. Sites: AAATTAGATCTGCGTCATGTTA at -167 (score 3.7); ATTCTTGATATACATCAATAAT at -107 (score 4). Genes: hyaA (Sputcn32_2088): Quinone-reactive Ni/Fe-hydrogenase small chain precursor (EC 1.12.5.1); hyaB (Sputcn32_2089): Quinone-reactive Ni/Fe-hydrogenase large chain (EC 1.12.5.1); hydC (Sputcn32_2090): Ni,Fe-hydrogenase I cytochrome b subunit; hyaD (Sputcn32_2091): Hydrogenase maturation protease (EC 3.4.24.-); hyaE (Sputcn32_2092): NiFe hydrogenase assembly chaperone, HyaE; hyaF (Sputcn32_2093): NiFe hydrogenase assembly protein, HypF.
- fumB. Site: AAATGTGATGTAGCCCAAAAAG at -103 (score 4.6). Genes: fumB (Sputcn32_1807): Fumarate hydratase class I, aerobic (EC 4.2.1.2).
- purH-purD. Site: TATTGTGAAATCACGCAGAAAA at -193 (score 4). Genes: purH (Sputcn32_3401): IMP cyclohydrolase (EC 3.5.4.10) / Phosphoribosylaminoimidazolecarboxamide formyltransferase (EC 2.1.2.3); purD (Sputcn32_3402): Phosphoribosylamine--glycine ligase (EC 6.3.4.13).
- hmgR. Site: TTATGTGATCTTGTTATCAATT at -148 (score 4.8). Genes: hmgR (Sputcn32_1672): Tyrosine degradation transcriptional regulator, LysR family.
- ompW. Sites: ATAAATGCTGCGTATCACATAA at -211 (score 4.2); TTTCGTGATTAGGATCTCAAGT at -158 (score 4). Genes: ompW (Sputcn32_1392): outer membrane protein W precursor.
- putP. Sites: AGGTTAGATTTTGATCACATTT at -60 (score 4.2); TAATGGGTTCTTGCTCAAACAT at -30 (score 3.8). Genes: putP (Sputcn32_2469): proline/sodium symporter PutP (TC 2.A.21.2.1) @ propionate/sodium symporter.
- fadB-fadA. Site: CTCTGTGCAGTGTATCACAAAG at -210 (score 3.7). Genes: fadB (Sputcn32_0013): enoyl-CoA hydratase (EC 4.2.1.17) / delta(3)-cis-delta(2)-trans-enoyl-CoA isomerase (EC 5.3.3.8) / 3-hydroxyacyl-CoA dehydrogenase (EC 1.1.1.35) / 3-hydroxybutyryl-CoA epimerase (EC 5.1.2.3); fadA (Sputcn32_0012): 3-ketoacyl-CoA thiolase (EC 2.3.1.16) @ acetyl-CoA acetyltransferase (EC 2.3.1.9).
- ccoN-ccoO-ccoQ-ccoP. Site: TTTTTTGACATTGCTCAAGTAT at -171 (score 4.2). Genes: ccoN (Sputcn32_1959): Cbb3-type cytochrome c oxidase, subunit I, CcoN; ccoO (Sputcn32_1958): Cbb3-type cytochrome c oxidase, subunit II, CcoO; ccoQ (Sputcn32_1957): Cbb3-type cytochrome c oxidase, subunit IV, CcoQ; ccoP (Sputcn32_1956): Cbb3-type cytochrome c oxidase, subunit III, CcoP.
- phhA-phhB. Site: AAGTGTGAGGGAGTTAACAAAA at -75 (score 4.7). Genes: phhA (Sputcn32_1386): Phenylalanine-4-hydroxylase (EC 1.14.16.1); phhB (Sputcn32_1387): Pterin-4-alpha-carbinolamine dehydratase (EC 4.2.1.96).
- fahA-maiA. Site: AAATGTGATTTGTGTCACGCTA at -229 (score 5). Genes: fahA (Sputcn32_1389): Fumarylacetoacetate hydrolase family protein; maiA (Sputcn32_1390): Maleylacetoacetate isomerase (EC 5.2.1.2).
- Spea_1673. Site: AGTTGTTAAGTGCCTCCCAAAT at -298 (score 3.8). Genes: Spea_1673 (Sputcn32_2377): hypothetical protein.
- SO3553-purE-purK-SO3556. Site: ATTTGCAATCATGATCACACAG at -81 (score 4). Genes: SO3553 (Sputcn32_1042): putative sulfate permease; purE (Sputcn32_1041): phosphoribosylaminoimidazole carboxylase catalytic subunit (EC 4.1.1.21); purK (Sputcn32_1040): phosphoribosylaminoimidazole carboxylase ATPase subunit (EC 4.1.1.21); SO3556 (Sputcn32_1039): cyclic nucleotide phosphodiesterase, putative.
- SO4743-deoR-glmS. Site: TAATTTGATCGGTATCACACTC at -116 (score 4.7). Genes: SO4743 (Sputcn32_3953): ferrichrome-iron receptor; deoR (Sputcn32_3952): transcriptional regulator of glmS gene, DeoR family; glmS (Sputcn32_3951): glucosamine--fructose-6-phosphate aminotransferase [isomerizing] (EC 2.6.1.16).
- shew_3181-shew_3182. Site: TTTTGTGAAGCACTGCAAAGAT at -216 (score 4.2). Genes: shew_3181 (Sputcn32_3387): twin-arginine translocation pathway signal precursor; shew_3182 (Sputcn32_3388): tetraheme cytochrome c.
- frdC1-fdrC2-frdA-frdB. Sites: TTTTGTGATCTTCTTCTAAGAG at -144 (score 4.3); ATTTGTGAGCGATATTAACTTT at -67 (score 4.1). Genes: frdC1 (Sputcn32_3441): Fumarate reductase cytochrome b subunit; fdrC2 (Sputcn32_3440): Fumarate reductase cytochrome b subunit; frdA (Sputcn32_3439): Succinate dehydrogenase flavoprotein subunit (EC 1.3.99.1); frdB (Sputcn32_3438): Succinate dehydrogenase iron-sulfur protein (EC 1.3.99.1).
- yfiA-2. Site: TTTTGTGATTTAGATCTCGTTT at -77 (score 5.1). Genes: yfiA-2 (Sputcn32_2740): Ribosome hibernation protein YfiA.
- SO1787. Site: AACTGAGATCGGGATCACATGA at -154 (score 4). Genes: SO1787 (Sputcn32_1483): probable membrane protein YPO2362.
- SO3552-SO3551-Sputcn32_1045. Site: CTGTGTGATCATGATTGCAAAT at -143 (score 4). Genes: SO3552 (Sputcn32_1043): Von Willebrand factor type A domain protein; SO3551 (Sputcn32_1044): RNA polymerase sigma-70 factor, ECF subfamily; Sputcn32_1045: hypothetical protein.
- Sputcn32_1188-Sputcn32_1189. Site: AAATGTGACGCAGGTTAAAAAT at -111 (score 4.4). Genes: Sputcn32_1188: iron-sulfur cluster-binding protein; Sputcn32_1189: hypothetical protein.
- mtrF. Site: ATTTGCAATATTCATCACATTT at -201 (score 4.5). Genes: mtrF (Sputcn32_1380): decaheme cytochrome c MtrF.
- purT. Site: TAGCTTGATCAAAAACACAGTT at -119 (score 3.8). Genes: purT (Sputcn32_1001): phosphoribosylglycinamide formyltransferase 2 (EC 2.1.2.-).
- hemB-1. Site: CAATGTGATATAAGTCACTTAA at -144 (score 4.6). Genes: hemB-1 (Sputcn32_1755): porphobilinogen synthase (EC 4.2.1.24).
- kefA. Site: TTACATGATACGCTTCACAATG at -94 (score 4.3). Genes: kefA (Sputcn32_0539): mechanosensitive ion channel.
- SO0737. Site: TAATGTGCGACACAGCACATAA at -144 (score 4.4). Genes: SO0737 (Sputcn32_0692): outer membrane receptor proteins, mostly Fe transport.
- SO0939-Sputcn32_0878. Site: TACTGTGATCTTGCTAACCCAA at -388 (score 4.4). Genes: SO0939 (Sputcn32_0879): split-soret diheme cytochrome c; Sputcn32_0878: hypothetical protein.
- sodB. Site: AACAATGATTCACATCACAAAT at -91 (score 4.3). Genes: sodB (Sputcn32_1687): superoxide dismutase [Fe] (EC 1.15.1.1).
- crp. Site: TTAGTTGACTAATATCACTAAA at -174 (score 3.5). Genes: crp (Sputcn32_0652): Cyclic AMP receptor protein Crp.
- Sputcn32_0548. Site: TAATTTGACCTAGATCAAAGTT at -90 (score 4.6). Genes: Sputcn32_0548: hypothetical protein.
- SO4520. Site: AAACATGATCTGCTTAACAAAA at -172 (score 4.4). Genes: SO4520 (Sputcn32_3506): Oxygen-independent coproporphyrinogen III oxidase, putative.
- Sputcn32_0312-nrfB-nrfC-nrfD-2. Site: AAGTGTGATGCTGGTCAATAAA at -99 (score 4.3). Genes: Sputcn32_0312: hypothetical protein; nrfB (Sputcn32_0313): Cytochrome c-type protein NrfB precursor; nrfC (Sputcn32_0314): 4Fe-4S ferredoxin iron-sulfur binding domain-containing protein; nrfD-2 (Sputcn32_0315): nitrite reductase, quinol dehydrogenase component, NrfD.
- cdd. Sites: TATGGTGAAATCGGTCAAATAC at -131 (score 3.8); AAACGCGAGCTAACTCGCATTT at -82 (score 4.2). Genes: cdd (Sputcn32_1568): cytidine deaminase (EC 3.5.4.5).
- SO3090-SO3091-Sputcn32_2463-SO3093-SO3094-SO3095. Site: AAGTGTGATCTGATTCTAACTT at -97 (score 4.6). Genes: SO3090 (Sputcn32_2461): MoxR-like ATPase in aerotolerance operon; SO3091 (Sputcn32_2462): Conserved hypothetical protein; Sputcn32_2463: hypothetical protein; SO3093 (Sputcn32_2464): von Willebrand factor type A domain protein; SO3094 (Sputcn32_2465): TPR domain protein in aerotolerance operon; SO3095 (Sputcn32_2466): hypothetical protein.
- Spea_3089. Site: TTATGTGAAGCAGATCGCCATT at -213 (score 4.6). Genes: Spea_3089 (Sputcn32_0956): hypothetical protein.
- ydhD. Site: ATTTGTGATGTGAATCATTGTT at -156 (score 4.5). Genes: ydhD (Sputcn32_1688): Probable monothiol glutaredoxin ydhD.
- SO4503-SO4502. Sites: AAGTTTGAAGTAGATCATCAAA at -187 (score 4); AATTGCGATAGATCACGCATTT at -91 (score 4.1). Genes: SO4503 (Sputcn32_0343): formate dehydrogenase chain D (EC 1.2.1.2); SO4502 (Sputcn32_0344): conserved domain protein.
- mtrC-mtrA-mtrB. Site: TAGAAAGATCCAAGTCACACAT at -190 (score 3.5). Genes: mtrC (Sputcn32_1478): surface localized decaheme cytochrome c lipoprotein, MtrC; mtrA (Sputcn32_1477): periplasmic decaheme cytochrome c, MtrA; mtrB (Sputcn32_1476): outer membrane protein, MtrB.
- yfiA-1. Site: TTCTTTGATGTAACTCACATTT at -145 (score 4.9). Genes: yfiA-1 (Sputcn32_2725): ribosomal subunit interface protein.
- mtrF. Site: ATTTGCAATATTCATCACATTT at -201 (score 4.5). Genes: mtrF (Sputcn32_1380): decaheme cytochrome c MtrF.
- lldP-dldD. Sites: CTAAGTGATCGAGATCACAGAT at -261 (score 4.7); CAAGATGATCTAGATCATATTA at -179 (score 4). Genes: lldP (Sputcn32_1272): L-lactate permease; dldD (Sputcn32_1271): D-lactate dehydrogenase, Fe-S protein, FAD/FMN-containing.
- Sputcn32_2489. Site: AATAGTGATAAAGATCGCGTTT at -171 (score 4.5). Genes: Sputcn32_2489: hypothetical protein.
- sdhC-SO1927.1-sdhA-sdhB-sucA-sucB-sucC-sucD. Site: TGCCGTGATTTATCTCCCAGTT at -66 (score 3.8). Genes: sdhC (Sputcn32_2273): Succinate dehydrogenase cytochrome b-556 subunit; SO1927.1 (Sputcn32_2272): Succinate dehydrogenase hydrophobic membrane anchor protein; sdhA (Sputcn32_2271): succinate dehydrogenase flavoprotein subunit (EC 1.3.99.1); sdhB (Sputcn32_2270): succinate dehydrogenase iron-sulfur protein (EC 1.3.99.1); sucA (Sputcn32_2269): 2-oxoglutarate dehydrogenase E1 component (EC 1.2.4.2); sucB (Sputcn32_2268): dihydrolipoamide succinyltransferase component (E2) of 2-oxoglutarate dehydrogenase complex (EC 2.3.1.61); sucC (Sputcn32_2267): succinyl-CoA ligase [ADP-forming] beta chain (EC 6.2.1.5); sucD (Sputcn32_2266): succinyl-CoA ligase [ADP-forming] alpha chain (EC 6.2.1.5).
- SO3811-ppiA-SO3813-ampG. Site: TAATGTGATTGGTATAATATAC at -116 (score 4.4). Genes: SO3811 (Sputcn32_0822): lipoprotein, putative; ppiA (Sputcn32_0821): peptidyl-prolyl cis-trans isomerase ppiA precursor (EC 5.2.1.8); SO3813 (Sputcn32_0820): hypothetical protein; ampG (Sputcn32_0819): AmpG permease.
- SO4134. Site: AATATTGATCTAAGTCACAATT at -89 (score 4.7). Genes: SO4134 (Sputcn32_0542): Protein of unknown function DUF465.
- SO4018. Site: AAGTGTGGTTTGTATCACTATT at -158 (score 4.2). Genes: SO4018 (Sputcn32_3258): hypothetical protein.
- cymA. Site: AAGTGTGCTATCGGTCACAATT at -306 (score 4.7). Genes: cymA (Sputcn32_0286): membrane anchored tetraheme cytochrome c, CymA.
- SO3406-SO3407-SO3408. Site: AATTGTGACTTACCCCTCATTA at -315 (score 4.5). Genes: SO3406 (Sputcn32_2727): FIG024006: iron uptake protein; SO3407 (Sputcn32_2728): FIG138928: iron-regulated membrane protein; SO3408 (Sputcn32_2729): FIG016502: iron uptake protein.
- pepQ-SO0023-trkH-1-hemG. Site: CTTTGTGATACACTGCACAGAG at -302 (score 4.2). Genes: pepQ (Sputcn32_0014): Xaa-Pro dipeptidase PepQ (EC 3.4.13.9); SO0023 (Sputcn32_0015): FIG000605: protein co-occurring with transport systems (COG1739); trkH-1 (Sputcn32_0016): potassium uptake protein TrkH; hemG (Sputcn32_0017): protoporphyrinogen IX oxidase, oxygen-independent, HemG (EC 1.3.-.-).
- mdh. Site: AAACTAGATCCATGTCACACAT at -46 (score 4). Genes: mdh (Sputcn32_3219): malate dehydrogenase (EC 1.1.1.37).
- fadE2. Site: AATTGTGATCGCCATCAATAAA at -72 (score 4.6). Genes: fadE2 (Sputcn32_1791): Acyl-CoA dehydrogenase, short-chain specific (EC 1.3.99.2).
- lipB-lipA. Site: AAATGTGATCTATCTTACATTT at -69 (score 5.3). Genes: lipB (Sputcn32_2875): Octanoate-[acyl-carrier-protein]-protein-N-octanoyltransferase; lipA (Sputcn32_2876): Lipoate synthase.
- SO2757. Site: ATTTAAGACCAATATCACATTT at -225 (score 4.2). Genes: SO2757 (Sputcn32_1598): Histidine permease YuiF.
- lpdA. Site: TATTGTGATCAGTATCAAACAC at -111 (score 4.7). Genes: lpdA (Sputcn32_3415): Dihydrolipoamide dehydrogenase (EC 1.8.1.4).
- etfD. Site: ATCTGTGACAGTCCTCACCCAA at -171 (score 4.2). Genes: etfD (Sputcn32_0388): Electron transfer flavoprotein-ubiquinone oxidoreductase (EC 1.5.5.1).

Biological process: Carbon catabolism
Effector: Cyclic 3',5'-AMP
Regulator family: CRP
Regulator locus tag: Sputcn32_0652
Regulog: Crp - Shewanellaceae
